Reactions with no subsystem in Geobacter metallireducens GS-15
Subsystem of iAF987, a genome-scale metabolic model of Geobacter metallireducens GS-15. It holds 1 reaction and 3 genes.

1. Dihydrolipoamide dehydrogenase (LPD5)
   Dihydrolipoyl carrier protein LarG + NAD+ → H+ + Lipoyl carrier protein LarG + NADH  (cytosol)
   Genes: (larG and lpdA-1) or (larG and lpdA-2)